RHEA:63092: ilicicolin A + NADPH + O2 + H(+) = ilicicolin A epoxide + NADP(+) + H2O

Left side:
- ilicicolin A [ilicicolin A(1−)]: CHEBI:146154; formula C23H30ClO3, charge -1; SMILES CC(C)=CCC/C(C)=C/CC/C(C)=C/Cc1c([O-])c(Cl)c(C)c(C=O)c1O
- NADPH [NADPH(4−)]: CHEBI:57783; formula C21H26N7O17P3, charge -4; SMILES NC(=O)C1=CN([C@@H]2O[C@H](COP(=O)([O-])OP(=O)([O-])OC[C@H]3O[C@@H](n4cnc5c(N)ncnc54)[C@H](OP(=O)([O-])[O-])[C@@H]3O)[C@@H](O)[C@H]2O)C=CC1
- O2 [dioxygen]: CHEBI:15379; formula O2, charge 0; SMILES O=O
- H(+) [hydron]: CHEBI:15378; formula H, charge 1; SMILES [H+]
Right side:
- ilicicolin A epoxide [ilicicolin A epoxide(1−)]: CHEBI:146155; formula C23H30ClO4, charge -1; SMILES C/C(=C\Cc1c([O-])c(Cl)c(C)c(C=O)c1O)CC/C=C(\C)CC[C@@H]1OC1(C)C
- NADP(+) [NADP(3−)]: CHEBI:58349; formula C21H25N7O17P3, charge -3; SMILES NC(=O)c1ccc[n+]([C@@H]2O[C@H](COP(=O)([O-])OP(=O)([O-])OC[C@H]3O[C@@H](n4cnc5c(N)ncnc54)[C@H](OP(=O)([O-])[O-])[C@@H]3O)[C@@H](O)[C@H]2O)c1
- H2O [water]: CHEBI:15377; formula H2O, charge 0; SMILES O
Reaction SMILES (left to right): CC(C)=CCC/C(C)=C/CC/C(C)=C/CC1=C(O)C(C=O)=C(C)C(Cl)=C1[O-].NC(=O)C1=CN([C@@H]2O[C@H](COP(=O)([O-])OP(=O)([O-])OC[C@H]3O[C@@H](N4C=NC5=C4N=CN=C5N)[C@H](OP(=O)([O-])[O-])[C@@H]3O)[C@@H](O)[C@H]2O)C=CC1.O=O.[H+]>>CC1=C(C=O)C(O)=C(C/C=C(\C)CC/C=C(\C)CC[C@@H]2OC2(C)C)C([O-])=C1Cl.NC(=O)C1=CC=C[N+]([C@@H]2O[C@H](COP(=O)([O-])OP(=O)([O-])OC[C@H]3O[C@@H](N4C=NC5=C4N=CN=C5N)[C@H](OP(=O)([O-])[O-])[C@@H]3O)[C@@H](O)[C@H]2O)=C1.[H]O[H]
Status: approved, chemically balanced.

Enzymes curated in Swiss-Prot (1 proteins, 1 organisms):
- Acremonium egyptiacum (Oospora egyptiaca): ascE, Bifunctional cytochrome P450/NADPH--P450 reductase ascE (A0A455R5H4; physiological direction left-to-right; experimental; PMID:30952781, PMID:35418536)

Literature: PMID:30952781
